RHEA:20357: 3-phenylpropanoate dioxygenase

Enzyme classification: EC 1.14.12.19, 3-phenylpropanoate dioxygenase
Equation: 3-phenylpropanoate + NADH + O2 + H(+) = 3-(cis-5,6-dihydroxycyclohexa-1,3-dien-1-yl)propanoate + NAD(+)
Left side:
- 3-phenylpropanoate [3-phenylpropionate]: CHEBI:51057; formula C9H9O2, charge -1; SMILES O=C([O-])CCc1ccccc1
- NADH [NADH(2−)]: CHEBI:57945; formula C21H27N7O14P2, charge -2; SMILES NC(=O)C1=CN([C@@H]2O[C@H](COP(=O)([O-])OP(=O)([O-])OC[C@H]3O[C@@H](n4cnc5c(N)ncnc54)[C@H](O)[C@@H]3O)[C@@H](O)[C@H]2O)C=CC1
- O2 [dioxygen]: CHEBI:15379; formula O2, charge 0; SMILES O=O
- H(+) [hydron]: CHEBI:15378; formula H, charge 1; SMILES [H+]
Right side:
- 3-(cis-5,6-dihydroxycyclohexa-1,3-dien-1-yl)propanoate [3-(cis-5,6-dihydroxycyclohexa-1,3-dienyl)propanoate]: CHEBI:60087; formula C9H11O4, charge -1; SMILES O=C([O-])CCC1=CC=C[C@@H](O)[C@H]1O
- NAD(+) [NAD(1−)]: CHEBI:57540; formula C21H26N7O14P2, charge -1; SMILES NC(=O)c1ccc[n+]([C@@H]2O[C@H](COP(=O)([O-])OP(=O)([O-])OC[C@H]3O[C@@H](n4cnc5c(N)ncnc54)[C@H](O)[C@@H]3O)[C@@H](O)[C@H]2O)c1
Reaction SMILES (left to right): O=C([O-])CCC1=CC=CC=C1.NC(=O)C1=CN([C@@H]2O[C@H](COP(=O)([O-])OP(=O)([O-])OC[C@H]3O[C@@H](N4C=NC5=C4N=CN=C5N)[C@H](O)[C@@H]3O)[C@@H](O)[C@H]2O)C=CC1.O=O.[H+]>>O=C([O-])CCC1=CC=C[C@@H](O)[C@H]1O.NC(=O)C1=CC=C[N+]([C@@H]2O[C@H](COP(=O)([O-])OP(=O)([O-])OC[C@H]3O[C@@H](N4C=NC5=C4N=CN=C5N)[C@H](O)[C@@H]3O)[C@@H](O)[C@H]2O)=C1
Status: approved, chemically balanced.
Gene Ontology function: GO:0008695 3-phenylpropionate dioxygenase activity
Cross-references: EcoCyc HCAMULTI-RXN; MetaCyc HCAMULTI-RXN; KEGG R06782

Enzymes curated in Swiss-Prot (27 proteins, 19 organisms):
- Escherichia coli (strain 55989 / EAEC): hcaF, 3-phenylpropionate/cinnamic acid dioxygenase subunit beta (B7LDD1; by sequence model)
- Escherichia coli (strain ATCC 8739 / DSM 1576 / NBRC 3972 / NCIMB 8545 / WDCM 00012 / Crooks): hcaF, 3-phenylpropionate/cinnamic acid dioxygenase subunit beta (B1IVT8; by sequence model)
- Escherichia coli (strain K12 / DH10B): hcaF, 3-phenylpropionate/cinnamic acid dioxygenase subunit beta (B1XB14; by sequence model)
- Escherichia coli (strain K12 / MC4100 / BW2952): hcaF, 3-phenylpropionate/cinnamic acid dioxygenase subunit beta (C4ZXB4; by sequence model)
- Escherichia coli (strain K12): hcaE, 3-phenylpropionate/cinnamic acid dioxygenase subunit alpha (P0ABR5); hcaF, 3-phenylpropionate/cinnamic acid dioxygenase subunit beta (Q47140)
- Escherichia coli (strain SE11): hcaF, 3-phenylpropionate/cinnamic acid dioxygenase subunit beta (B6I5B2; by sequence model)
- Escherichia coli (strain SMS-3-5 / SECEC): hcaF, 3-phenylpropionate/cinnamic acid dioxygenase subunit beta (B1LNJ5; by sequence model)
- Escherichia coli O139:H28 (strain E24377A / ETEC): hcaF, 3-phenylpropionate/cinnamic acid dioxygenase subunit beta (A7ZPY2; by sequence model)
- Escherichia coli O157:H7: hcaE, 3-phenylpropionate/cinnamic acid dioxygenase subunit alpha (P0ABR6); hcaF, 3-phenylpropionate/cinnamic acid dioxygenase subunit beta (Q8XA73; by sequence model)
- Escherichia coli O157:H7 (strain EC4115 / EHEC): hcaF, 3-phenylpropionate/cinnamic acid dioxygenase subunit beta (B5Z112; by sequence model)
- Escherichia coli O17:K52:H18 (strain UMN026 / ExPEC): hcaF, 3-phenylpropionate/cinnamic acid dioxygenase subunit beta (B7N6C6; by sequence model)
- Escherichia coli O7:K1 (strain IAI39 / ExPEC): hcaF, 3-phenylpropionate/cinnamic acid dioxygenase subunit beta (B7NRI8; by sequence model)
- Escherichia coli O8 (strain IAI1): hcaF, 3-phenylpropionate/cinnamic acid dioxygenase subunit beta (B7M7P2; by sequence model)
- Escherichia coli O9:H4 (strain HS): hcaE, 3-phenylpropionate/cinnamic acid dioxygenase subunit alpha (A8A344; by sequence model); hcaF, 3-phenylpropionate/cinnamic acid dioxygenase subunit beta (A8A345; by sequence model)
- Photorhabdus laumondii subsp. laumondii (strain DSM 15139 / CIP 105565 / TT01) (Photorhabdus luminescens subsp. laumondii): hcaF, 3-phenylpropionate/cinnamic acid dioxygenase subunit beta (Q7N4V9; by sequence model); hcaE, 3-phenylpropionate/cinnamic acid dioxygenase subunit alpha (Q7N4W0; by sequence model)
- Shigella boydii serotype 4 (strain Sb227): hcaF, 3-phenylpropionate/cinnamic acid dioxygenase subunit beta (Q31XV1; by sequence model); hcaE, 3-phenylpropionate/cinnamic acid dioxygenase subunit alpha (Q31XV2; by sequence model)
- Shigella flexneri: hcaF, 3-phenylpropionate/cinnamic acid dioxygenase subunit beta (Q83K38; by sequence model); hcaE, 3-phenylpropionate/cinnamic acid dioxygenase subunit alpha (Q83K39; by sequence model)
- Shigella flexneri serotype 5b (strain 8401): hcaF, 3-phenylpropionate/cinnamic acid dioxygenase subunit beta (Q0T1Y0; by sequence model); hcaE, 3-phenylpropionate/cinnamic acid dioxygenase subunit alpha (Q0T1Y1; by sequence model)
- Shigella sonnei (strain Ss046): hcaF, 3-phenylpropionate/cinnamic acid dioxygenase subunit beta (Q3YZ14; by sequence model); hcaE, 3-phenylpropionate/cinnamic acid dioxygenase subunit alpha (Q3YZ15; by sequence model)

Literature: PMID:9603882
